D-xylulose-5-phosphate:formaldehyde glycolaldehydetransferase
KEGG reaction R01440

Equation:
D-Xylulose 5-phosphate + Formaldehyde <=> D-Glyceraldehyde 3-phosphate + Glycerone

Compounds:
  Formaldehyde (C00067, CH2O)
  D-Glyceraldehyde 3-phosphate (C00118, C3H7O6P)
  Glycerone (C00184, C3H6O3)
  D-Xylulose 5-phosphate (C00231, C5H11O8P)

Substrate-product pairs:
  D-Glyceraldehyde 3-phosphate / D-Xylulose 5-phosphate (RC00032)
  Formaldehyde / Glycerone (RC00130)

Pathways:
  Methane metabolism (map00680)
  Metabolic pathways (map01100)
  Microbial metabolism in diverse environments (map01120)
  Carbon metabolism (map01200)

Modules:
  Formaldehyde assimilation, xylulose monophosphate pathway (M00344)

Enzymes:
  formaldehyde transketolase (EC 2.2.1.3)

Orthologs:
  dihydroxyacetone synthase (DAS, K17100)

Comment:
  TPP-dependent enzyme (see R06861+R06862)

Cross-references:
  RHEA: 24267
